MarR family transcriptional regulator, transcriptional regulator for hemolysin
KEGG ortholog K06075
Symbol: slyA

Functional classification
- KEGG Orthology (KO) > Brite Hierarchies > Protein families: genetic information processing > Transcription factors
- Transcription factors > Prokaryotic type > Helix-turn-helix > MarR family

Genes in model organisms
- Escherichia coli K-12 MG1655: slyA
- Pseudomonas aeruginosa PAO1: PA3341

Cross-references
- COG: COG1846

References
- Oscarsson J et al. Induction of haemolytic activity in Escherichia coli by the slyA gene product. Mol Microbiol 20:191-9 (1996) PMID:8861216
